cornusiin E biosynthesis

Organisms with evidence: Tellima grandiflora
Source: PlantCyc 17.0

Identifier: PWY-5476
Pathway class: Ellagitannin Biosynthesis
Part of: superpathway of hydrolyzable tannin biosynthesis
Linked pathways: 1,2,3,4,6-pentagalloylglucose -> pentagalloylglucose biosynthesis
Expected taxonomic range: Magnoliopsida
References: PMID 11130661, 16153405, 10230625, 10800466, 2664829, 12620341, 12946409, 14599517

Summary:
General background: Cornusiin E is a dimeric ellagitannin that has been found to accumulate in leaves of Tellima grandiflora. The underlying pathway was identified based on the purification and characterization of enzymes isolated from this plant. In general, ellagitannins are frequently found in many plant families which distinguish them from the rather restricted occurrence of gallotannins. In addition, the progressive oxidative succession in the biogenesis of hydrolysable tannins (gallotannin - ellagitannin - dehydroellagitannin - transformed dehydroellagitannin) seems to correspond to evolutionary routes in plants [PMID 11130661]. Ellagitannins are formed from pentagalloylglucose through oxidative reactions which yield 3,4,5,3',4',5'-hexahydroxydiphenate (HHDP) moieties, the typical constituents of ellagitannins. Due to the many possible linking sites for HHDP ellagitannins display a plethora of structures which elucidation is still far from complete hampering the recognition of structural principles and their biogenetic relationship [PMID 16153405]. Ellagitannins have been found to operate efficiently as chemotherapeutic agents exhibiting antitumor activities [PMID 10230625] [PMID 10800466] as well as radical-scavenging and anti-oxidative properties [PMID 2664829]. About the pathway: The oxidative steps from pentagalloylglucose to the dimeric cornusiin E via the monomeric ellagiotannin tellimagrandin II are catalyzed by two enzymes that belong to the group of p-diphenol: O2-oxidoreductases (EC 1.10.3.2) also known as 'laccases'. The enzyme of the first oxidative step, i.e. pentagalloylglucose: O2 oxidoreductase catalyzes the sterespecific phenolic coupling to produce the (S)-stereoconfiguration as observed in tellimagrandin II [PMID 12620341] which seems to be executed independently from 'dirigent proteins'. The final oxidative step forming cornusiin E from two molecules of tellimagrandin II was catalyzed by tellimagrandin II: O2 oxidoreductase [PMID 12946409]. The enzyme was isolated and characterized from Tellima grandiflora [PMID 14599517] demonstrating the involvement of two independent enzymes in the pathway towards cornusiin E.

Reactions in order:
1. 1,2,3,4,6-pentagalloylglucose + dioxygen => tellimagrandin II + H2O (EC 1.10.3; RXN-8719)
   enzyme: pentagalloylglucose: O2 oxidoreductase [Tellima grandiflora], gene not recorded; inhibited by N2, 2-sulfanylethan-1-ol, hydrogen peroxide, azide, glutathione; evidence: PMID 12620341. Note: The enzyme activity that catalyzes the oxidation of 1,2,3,4,6-pentagalloylglucose to form the ellagitannin tellimagrandin II has been identified in cell-free extracts from leaves of Tellima grandiflora. The enzyme, i.e. pentagalloylglucose: O2 oxidoreductase was purified to apparent homogeneity and biochemically characterized. The nature of the enzyme was that of a oxygen dependent (poly)phenol oxidases (also referred to as laccases) which can be grouped under the the p-diphenol: O2 oxidoreductases (EC 1.10.3.2). The sterespecific phenolic coupling to produce the (S)-stereoconfiguration as observed in native tellimagrandin II is catalyzed by the pentagalloylglucose: O2 oxidoreductase and does not require the assistance of 'dirigent' proteins.
2. tellimagrandin II + dioxygen => cornusiin E + H2O (EC 1.10.3; RXN-8720)
   enzyme: tellimagrandin II: O2 oxidoreductase [Tellima grandiflora], gene not recorded; inhibited by CTAB, hydrogen cyanide, N2, glutathione, deferoxamine mesylate, hydroxylamine, 2-sulfanylethan-1-ol, hydrogen peroxide; evidence: PMID 12946409, 12620341, 14599517. Note: The enzyme activity that catalyzes the oxidation of tellimagrandin II to form the ellagitannin dimer cornusiin E has been identified in cell-free extracts from leaves of Tellima grandiflora. The enzyme, i.e. tellimagrandin II: O2 oxidoreductase was purified to apparent homogeneity and biochemically characterized. Tellimagrandin II: O2 oxidoreductase is a homotetramer of about 160 kDa. The nature of the enzyme was that of a oxygen dependent (poly)phenol oxidases (also referred to as laccases) which can be grouped under the the p-diphenol: O2 oxidoreductases (EC 1.10.3.2). The enzyme was found to be different from the previously purified enzyme catalyzing the conversion of pentagalloylglucose to tellimagrandin II, i.e. pentagalloylglucose: O2 oxidoreductase indicating the involvement of two independent enzymes in the pathway towards cornusiin E.
